OR52A4P (olfactory receptor, family 52, subfamily A, member 4)
Signalling relations curated in SPIKE. Organism: Homo sapiens.

Member of: Olfactory receptors-F52 (family)